Organism: Rattus norvegicus

Receptors in cell-cell communication lists:
1. Clstn3 (Calsyntenin-3): listed by ConnectomeDB2025; inferred from the human pair; PMID 32434929
2. Dag1: listed by ConnectomeDB2025; PMID 11470830
3. Lrrtm2 (Leucine-rich repeat transmembrane neuronal protein 2): listed by ConnectomeDB2025; inferred from the human pair; PMID 20064387

Ligand: Nrxn3
Protein name: Neurexin-3